MNXR184352: reaction in the MetaNetX namespace

Reaction: (S)-3-methyl-2-oxopentanoate (MNXM1363845) + 2 Oxidized-ferredoxins (MNXM588581) + CoA (MNXM727276) = (2S)-2-methylbutanoyl-CoA (MNXM1364163) + CO2 (MNXM13) + H(+) (MNXM1) + 2 Reduced-ferredoxins (MNXM681091)
Mass and charge balanced.
Compounds:
- (S)-3-methyl-2-oxopentanoate (MNXM1363845; chebi:35146), C6H9O3, charge -1, SMILES CC[C@H](C)C(=O)C(=O)[O-]
- Oxidized-ferredoxins (MNXM588581; seedM:cpd27757), Fe2S2*8, charge 6, SMILES [*][*][Fe+3]1([*][*])S[Fe+3]([*][*])([*][*])S1
- CoA (MNXM727276; chebi:57287), C21H32N7O16P3S, charge -4, SMILES CC(C)(COP(=O)([O-])OP(=O)([O-])OC[C@H]1O[C@@H](N2C=NC3=C2N=CN=C3N)[C@H](O)[C@@H]1OP(=O)([O-])[O-])[C@@H](O)C(=O)NCCC(=O)NCCS
- (2S)-2-methylbutanoyl-CoA (MNXM1364163; chebi:88166), C26H40N7O17P3S, charge -4, SMILES CC[C@H](C)C(=O)SCCNC(=O)CCNC(=O)[C@H](O)C(C)(C)COP(=O)([O-])OP(=O)([O-])OC[C@H]1O[C@@H](N2C=NC3=C2N=CN=C3N)[C@H](O)[C@@H]1OP(=O)([O-])[O-]
- CO2 (MNXM13; chebi:16526), CO2, charge 0, SMILES O=C=O
- H(+) (MNXM1; mnx:PROTON), H, charge 1, SMILES [H+]
- Reduced-ferredoxins (MNXM681091; seedM:cpd28082), Fe2S2*8, charge 5, SMILES [*][*][Fe+2]1([*][*])S[Fe+3]([*][*])([*][*])S1

The same reaction in each source database:
- ModelSEED rxn41988: CoA + 3MOP + 2 Oxidized-ferredoxins = CO2 + H+ + 2-Methylbutyryl-CoA + 2 Reduced-ferredoxins
